Organism: Homo sapiens

Causal relations, from stimulus to outcome:
- vitamin K (small molecule) [extracellular] up-regulates the quantity of Reduced Vitamin K (small molecule) as its precursor.
  Evidence (PMID 31226734; Homo sapiens): This series of oxidation-reduction reactions begins with conversion of vitamin K from a stable oxidized form (quinone form) to a hydroquinone form by vitamin K epoxide reductase (VKOR)
- Food intake (phenotype) [extracellular] up-regulates the quantity of vitamin K (small molecule) [extracellular] (indirect).
  Evidence (PMID 31226734): Vitamin K obtained from the diet is considered to reach the target tissues via lipid absorption and the transport system
- warfarin (chemical) down-regulates the activity of VKORC1 by chemical inhibition.
  Evidence (PMID 27941861; Homo sapiens): Warfarin and vitamin K compete for binding to Phe55 in human VKOR Our results challenge the prevailing concept of noncompetitive warfarin inhibition because K vitamers and warfarin share binding sites on VKOR that include Phe55, a key residue binding either the substrate or inhibitor.
- CALU (Calumenin) down-regulates the activity of GGCX by binding.
  Evidence (PMID 15075329; Rattus norvegicus, liver): Results are presented that demonstrate that the endoplasmic reticulum chaperone protein calumenin is associated with gamma-carboxylase and inhibits its activity.
- Reduced Vitamin K (small molecule) up-regulates the quantity of vitamin K epoxide (small molecule) as its precursor.
  Evidence (PMID 31226734; Homo sapiens): GGCX carboxylates the glutamic acid residues of vitamin K-dependent proteins (VKDP) to Gla using reduced vitamin K, while simultaneously oxidizing the reduced form of vitamin K to an epoxide form.
- GGCX (Vitamin K-dependent gamma-carboxylase) up-regulates the activity of BGLAP [extracellular] by carboxylation.
  Evidence (PMID 31226734; Homo sapiens): Thus, vitamin K acts as a cofactor for GGCX via the vitamin K cycle and exerts physiological effects through its regulation of VKDPs [29]. More than 20 VKDPs have been found. Osteocalcin promotes bone formation, and blood coagulation factors II, VII, IX, and X activate blood coagulation. Matrix Gla protein suppresses cardiovascular calcification, and brain-expressed Gas 6 promotes neural differentiation [29]. GGCX is an enzyme that converts glutamic acid (Glu) residues to Gla residues, so that the Gla-containing proteins can exert various physiological actions such as blood coagulation and bone formation.
- GGCX up-regulates the activity of F2 [extracellular] by carboxylation.
  Evidence (PMID 31226734; Homo sapiens): Thus, vitamin K acts as a cofactor for GGCX via the vitamin K cycle and exerts physiological effects through its regulation of VKDPs [29]. More than 20 VKDPs have been found. Osteocalcin promotes bone formation, and blood coagulation factors II, VII, IX, and X activate blood coagulation. Matrix Gla protein suppresses cardiovascular calcification, and brain-expressed Gas 6 promotes neural differentiation [29]. GGCX is an enzyme that converts glutamic acid (Glu) residues to Gla residues, so that the Gla-containing proteins can exert various physiological actions such as blood coagulation and bone formation.
- GGCX up-regulates the activity of F10 [extracellular] by carboxylation.
  Evidence (PMID 31226734; Homo sapiens): Thus, vitamin K acts as a cofactor for GGCX via the vitamin K cycle and exerts physiological effects through its regulation of VKDPs [29]. More than 20 VKDPs have been found. Osteocalcin promotes bone formation, and blood coagulation factors II, VII, IX, and X activate blood coagulation. Matrix Gla protein suppresses cardiovascular calcification, and brain-expressed Gas 6 promotes neural differentiation [29]. GGCX is an enzyme that converts glutamic acid (Glu) residues to Gla residues, so that the Gla-containing proteins can exert various physiological actions such as blood coagulation and bone formation.
- GGCX up-regulates the activity of PROS1 [extracellular] by carboxylation.
  Evidence (PMID 28125048; Homo sapiens): Gamma-carboxylation is essential in the activation and proper functioning of multiple VK-dependent proteins (VKDP), the most well-known of which are involved in blood clotting, including coagulation factors (FII, FVII, FIX and FX) and natural anti-clotting agents (protein C, protein S (ProS; OMIM*176880) and protein Z
- GGCX up-regulates the activity of GAS6 [extracellular] by carboxylation.
  Evidence (PMID 31226734; Homo sapiens): Thus, vitamin K acts as a cofactor for GGCX via the vitamin K cycle and exerts physiological effects through its regulation of VKDPs [29]. More than 20 VKDPs have been found. Osteocalcin promotes bone formation, and blood coagulation factors II, VII, IX, and X activate blood coagulation. Matrix Gla protein suppresses cardiovascular calcification, and brain-expressed Gas 6 promotes neural differentiation [29]. GGCX is an enzyme that converts glutamic acid (Glu) residues to Gla residues, so that the Gla-containing proteins can exert various physiological actions such as blood coagulation and bone formation.
- GGCX up-regulates the activity of vitamin K epoxide (small molecule) by chemical modification.
  Evidence (PMID 31226734; Homo sapiens): GGCX carboxylates the glutamic acid residues of vitamin K-dependent proteins (VKDP) to Gla using reduced vitamin K, while simultaneously oxidizing the reduced form of vitamin K to an epoxide form.
- GGCX up-regulates the activity of F9 by carboxylation.
  Evidence (PMID 31226734; Homo sapiens): Thus, vitamin K acts as a cofactor for GGCX via the vitamin K cycle and exerts physiological effects through its regulation of VKDPs [29]. More than 20 VKDPs have been found. Osteocalcin promotes bone formation, and blood coagulation factors II, VII, IX, and X activate blood coagulation. Matrix Gla protein suppresses cardiovascular calcification, and brain-expressed Gas 6 promotes neural differentiation [29]. GGCX is an enzyme that converts glutamic acid (Glu) residues to Gla residues, so that the Gla-containing proteins can exert various physiological actions such as blood coagulation and bone formation.
- GGCX up-regulates the activity of PROC by carboxylation.
  Evidence (PMID 28125048; Homo sapiens): Gamma-carboxylation is essential in the activation and proper functioning of multiple VK-dependent proteins (VKDP), the most well-known of which are involved in blood clotting, including coagulation factors (FII, FVII, FIX and FX) and natural anti-clotting agents (protein C, protein S (ProS; OMIM*176880) and protein Z
- GGCX up-regulates the activity of PROZ by carboxylation.
  Evidence (PMID 28125048; Homo sapiens): Gamma-carboxylation is essential in the activation and proper functioning of multiple VK-dependent proteins (VKDP), the most well-known of which are involved in blood clotting, including coagulation factors (FII, FVII, FIX and FX) and natural anti-clotting agents (protein C, protein S (ProS; OMIM*176880) and protein Z
- GGCX up-regulates the activity of F7 by carboxylation.
  Evidence (PMID 31226734; Homo sapiens): Thus, vitamin K acts as a cofactor for GGCX via the vitamin K cycle and exerts physiological effects through its regulation of VKDPs [29]. More than 20 VKDPs have been found. Osteocalcin promotes bone formation, and blood coagulation factors II, VII, IX, and X activate blood coagulation. Matrix Gla protein suppresses cardiovascular calcification, and brain-expressed Gas 6 promotes neural differentiation [29]. GGCX is an enzyme that converts glutamic acid (Glu) residues to Gla residues, so that the Gla-containing proteins can exert various physiological actions such as blood coagulation and bone formation.
- VKORC1 (Vitamin K epoxide reductase complex subunit 1) up-regulates the quantity of Reduced Vitamin K (small molecule) by chemical modification.
  Evidence (PMID 31226734; Homo sapiens): This series of oxidation-reduction reactions begins with conversion of vitamin K from a stable oxidized form (quinone form) to a hydroquinone form by vitamin K epoxide reductase (VKOR)
  Evidence (PMID 31226734; Homo sapiens): The epoxide form of vitamin K is reduced by epoxide reductase (vitamin K epoxide reductase complex 1; VKORC1 or vitamin K epoxide reductase complex 1-like 1; VKORC1L1) to a reduced form and then to the reduced hydroquinone form
- vitamin K epoxide (small molecule) up-regulates the quantity of Reduced Vitamin K (small molecule) as its precursor.
  Evidence (PMID 31226734; Homo sapiens): The epoxide form of vitamin K is reduced by epoxide reductase (vitamin K epoxide reductase complex 1; VKORC1 or vitamin K epoxide reductase complex 1-like 1; VKORC1L1) to a reduced form and then to the reduced hydroquinone form

Genes: BGLAP, CALU, F10, F2, F7, F9, GAS6, GGCX, PROC, PROS1, PROZ, VKORC1

Pathway: Vitamin-K cycle
SIGNOR pathway: SIGNOR-VKC

Vitamin K plays an important role in blood coagulation and bone formation. Vitamin K obtained from the diet. Once transferred to the cells of the target tissue, vitamin K is metabolized by redox cycling in the intracellular endoplasmic reticulum body, in a process known as the "vitamin-K cycle". This series of oxidation-reduction reactions begins with conversion of vitamin K from a stable oxidized form (quinone form) to a hydroquinone form by vitamin K epoxide reductase (VKOR). GGCX carboxylates the glutamic acid residues of vitamin K-dependent proteins (coagulation factors F2,F7, F9 and F10, PROS, PROC, and bone factor Osteocalcin (BGLAP) etc…), while simultaneously oxidizing the reduced form of vitamin K to an epoxide form. The epoxide form of vitamin K is reduced by epoxide reductase (VKORC1) to a reduced form and then to the reduced hydroquinone form. This reuse system allows for a very small amount of vitamin K in cells to act efficiently as a cofactor of GGCX in the post-translational carboxylation of VKDPs. Warfarin, an oral anticoagulant drug, inhibits VKOR, stops the vitamin K cycle, and prevents coagulation.